Working model of endothelial specific elevated miRNA302-367 attenuating embryonic hindbrain developmental angiogenesis by targeting CDC42 and CCND1 multiple pathways
Elevated Expression of miR302-367 in Endothelial Cells Inhibits Developmental Angiogenesis via CDC42/CCND1 Mediated Signaling Pathways. Jingjiang Pi, et al. Theranostics. 2018;8(6):1511-1526. PMC5858164, F7

Working model of endothelial specific elevated miRNA302-367 attenuating embryonic hindbrain developmental angiogenesis by targeting CDC42 and CCND1 multiple pathways. 1) Elevated expression of miR302-367 in endothelial cells inhibits cell proliferation through repression of CCND1 via the CCND1-CDK4/6-RB-E2F1 pathway; 2) Elevated expression of miR302-367 in endothelial cells reduces cell motility through repression of CDC42 and its effectors WASP and PAK1 activation, and moreover, PAK1 activation can be fine-tuned by KLF2 and the adaptor protein GRB2, which futher regulates LIM-kinase and Cofilin for F-actin formation and filament growth, and finally influences cell migration.

Text mining of the figure suggests these Homo sapiens genes: CDC42, CCND1, CDK6, CDK4, GRB2, PAK1, E2F1
